GlmR regulon
Shewanella sp ANA-3, RegPrecise 3

Biological process: Lipopolysaccharide biosynthesis
Effector: Glucosamine-6-phosphate
Regulator family: DeoR
Regulator locus tag: Shewana3_4126
Regulog: GlmR - Shewanellaceae
Regulator type: Transcription factor
Regulation mode: repressor
Size: 2 genes in 1 operons
Method: comparative genomics reconstruction; positions are relative to the first gene's start codon

Regulated operons:
Operon glmR-glmS
  Site: AACTTTCGAATCGAAAGTT at -33 (score 6.9)
  glmR (Shewana3_4126): Transcriptional regulator of glmS gene, DeoR family
  glmS (Shewana3_4125): Glucosamine--fructose-6-phosphate aminotransferase [isomerizing] (EC 2.6.1.16)
